Organism: Homo sapiens

Regulation collected from pathway and interaction resources:
1. PTPRA (Receptor-type tyrosine-protein phosphatase alpha) inhibits [this gene product] [SIGNOR; PMID 18474358]
2. STAT1 (Signal transducer and activator of transcription 1-alpha/beta) induces transcription of [this gene product] [DoRothEA-A, ORegAnno, PAZAR, DoRothEA confidence A; PMID 22951020]
3. Binding partners, no direction known: TNIP1 [HINT, HuRI, IntAct; PMID 26871637, 25416956, 32296183]; VIPAS39 [BioGRID, HINT, HPRD, HuRI, IntAct, Lit-BM-17; PMID 19109425, 20190753, 22677173, 23901104, 23918659, 25783203, 26871637, 28017832, 29778605, 16189514, 32296183, 26463206]

Intercellular roles and location: intracellular, transmembrane

Target: VPS33B
Identifier: Q9H267
Protein name: Vacuolar protein sorting-associated protein 33B